Evaluating the effect of Alantolactone on the expression of N-cadherin and Vimentin genes effective in epithelial-mesenchymal transition (EMT) in breast cancer cell line (MDA-MB-231)
Evaluating the effect of Alantolactone on the expression of N-cadherin and Vimentin genes effective in epithelial-mesenchymal transition (EMT) in breast cancer cell line (MDA-MB-231). Roya Naderi, et al. Ann Med Surg (Lond). 2022 Jan;73:103240. PMC8767280, F4

Effect of Alantolactone on breast cancer cell's metastasis via STAT3 Signaling pathway.
